Data on one enzyme class from the literature (BRENDA) (part 7 of 17)
Reaction: stearoyl-CoA + 2 ferrocytochrome b5 + O2 + 2 H+ = oleoyl-CoA + 2 ferricytochrome b5 + 2 H2O

Inhibitors (-) (continued):
- N-[3-(2-hydroxyethoxy)-4-methoxyphenyl]-5-[3-(trifluoromethyl)benzyl]-1,3-thiazole-2-carboxamide; Homo sapiens, Mus musculus [Uto 2009b]
- N-[3-(3,4-dichlorobenzyl)-4-oxo-3,4-dihydropyrido[2,3-d]pyrimidin-6-yl]-2-hydroxyacetamide; Homo sapiens, Rattus norvegicus [Koltun 2009b]
- N-[3-(3,4-dichlorobenzyl)-4-oxo-3,4-dihydroquinazolin-6-yl]-2-hydroxyacetamide; Homo sapiens, Rattus norvegicus [Koltun 2009b]
- N-[3-(3,4-dichlorobenzyl)-4-oxo-3,4-dihydroquinazolin-6-yl]-2-hydroxyacetamide (CVT-11,563); Homo sapiens, Mus musculus [Uto 2010]
- N-[3-(3,4-dichlorobenzyl)-4-oxo-3,4-dihydroquinazolin-6-yl]-2-phenoxyacetamide; Homo sapiens, Rattus norvegicus [Koltun 2009b]
- N-[3-(3,4-dichlorobenzyl)-4-oxo-3,4-dihydroquinazolin-6-yl]-3-hydroxypropanamide; Homo sapiens, Rattus norvegicus [Koltun 2009b]
- N-[3-(3,4-dichlorobenzyl)-4-oxo-3,4-dihydroquinazolin-6-yl]acetamide; Homo sapiens, Rattus norvegicus [Koltun 2009b]
- N-[3-(3,4-dichlorobenzyl)-4-oxo-3,4-dihydroquinazolin-7-yl]-2-hydroxyacetamide; Homo sapiens, Rattus norvegicus [Koltun 2009b]
- N-[3-(3-chlorobenzyl)-4-oxo-3,4-dihydroquinazolin-7-yl]-2-hydroxyacetamide; Homo sapiens, Rattus norvegicus [Koltun 2009b]
- N-[3-(4-chlorobenzyl)-4-oxo-3,4-dihydropyrido[2,3-d]pyrimidin-6-yl]-2-hydroxyacetamide; Homo sapiens, Rattus norvegicus [Koltun 2009b]
- N-[3-(4-chlorobenzyl)-4-oxo-3,4-dihydroquinazolin-6-yl]-2-hydroxyacetamide; Homo sapiens, Rattus norvegicus [Koltun 2009b]
- N-[3-(4-chlorobenzyl)-4-oxo-3,4-dihydroquinazolin-6-yl]-2-phenoxyacetamide; Homo sapiens, Rattus norvegicus [Koltun 2009b]
- N-[3-(4-chlorobenzyl)-4-oxo-3,4-dihydroquinazolin-7-yl]-2-hydroxyacetamide; Homo sapiens, Rattus norvegicus [Koltun 2009b]
- N-[3-(biphenyl-3-ylmethyl)-4-oxo-3,4-dihydroquinazolin-6-yl]-2-hydroxyacetamide; Homo sapiens, Rattus norvegicus [Koltun 2009b]
- N-[3-(methylcarbamoyl)phenyl]-4-(2-methylphenoxy)piperidine-1-carboxamide; Homo sapiens, Mus musculus [Xin 2008]
- N-[3-(methylcarbamoyl)phenyl]-4-(2-oxo-2,3-dihydro-1H-indol-1-yl)piperidine-1-carboxamide (7% inhibition at 0.001 mM); Rattus norvegicus [Yang 2013]
- N-[3-(methylcarbamoyl)phenyl]-4-phenoxypiperidine-1-carboxamide; Homo sapiens, Mus musculus [Xin 2008]
- N-[3-(tert-butylcarbamoyl)phenyl]-4-(2-chlorophenoxy)piperidine-1-carboxamide; Homo sapiens, Mus musculus [Xin 2008]
- N-[3-[4-chloro-3-(trifluoromethyl)benzyl]-4-oxo-3,4-dihydroquinazolin-6-yl]-2-hydroxyacetamide; Homo sapiens, Rattus norvegicus [Koltun 2009b, Koltun 2009c]
- N-[5-(2,5-dichlorobenzyl)-1,3-thiazol-2-yl]-3-(2-hydroxyethoxy)-4-methoxybenzamide; Homo sapiens, Mus musculus [Uto 2009a]
- N-[5-(3,4-dichlorobenzyl)-1,3-thiazol-2-yl]-3-(2-hydroxyethoxy)-4-methoxybenzamide; Homo sapiens, Mus musculus [Uto 2009a]
- N-[5-(3,4-difluorobenzyl)-1,3-thiazol-2-yl]-3-(2-hydroxyethoxy)-4-methoxybenzamide; Homo sapiens, Mus musculus [Uto 2009a]
- N-[5-(3,5-dichlorobenzyl)-1,3-thiazol-2-yl]-3-(2-hydroxyethoxy)-4-methoxybenzamide; Homo sapiens, Mus musculus [Uto 2009a]
- N-[5-(3,5-difluorobenzyl)-1,3-thiazol-2-yl]-3-(2-hydroxyethoxy)-4-methoxybenzamide; Homo sapiens, Mus musculus [Uto 2009a]
- N-[5-(3-chloro-4-fluorobenzyl)-1,3-thiazol-2-yl]-3-(2-hydroxyethoxy)-4-methoxybenzamide; Homo sapiens, Mus musculus [Uto 2009a]
- N-[5-(3-chlorobenzyl)-1,3-thiazol-2-yl]-3-(2-hydroxyethoxy)-4-methoxybenzamide; Homo sapiens, Mus musculus [Uto 2009a]
- N-[5-(3-fluoro-4-methylbenzyl)-1,3-thiazol-2-yl]-3-(2-hydroxyethoxy)-4-methoxybenzamide; Homo sapiens, Mus musculus [Uto 2009a]
- N-[5-(3-fluorobenzyl)-1,3-thiazol-2-yl]-3-(2-hydroxyethoxy)-4-methoxybenzamide; Homo sapiens, Mus musculus [Uto 2009a]
- N-[5-(3-tert-butylbenzyl)-1,3-thiazol-2-yl]-3-(2-hydroxyethoxy)-4-methoxybenzamide; Homo sapiens, Mus musculus [Uto 2009a]
- N-[5-[(2-chlorophenoxy)methyl]-1,3,4-thiadiazol-2-yl]-1,2,3,4-tetrahydroisoquinoline-6-carboxamide; Rattus norvegicus [Liu 2009]
- N-[5-[(2-chlorophenoxy)methyl]-1,3,4-thiadiazol-2-yl]-1,2,3,4-tetrahydroisoquinoline-6-carboxamide (complete inhibition at 0.1 mM); Homo sapiens [Liu 2009]
- N-[5-[3,5-bis(trifluoromethyl)benzyl]-1,3-thiazol-2-yl]-3-(2-hydroxyethoxy)-4-methoxybenzamide; Homo sapiens, Mus musculus [Uto 2009a, Uto 2009b]
- N-[5-[3-(trifluoromethyl)benzyl]-1,3-thiazol-2-yl]naphthalene-2-carboxamide; Mus musculus [Uto 2009a]
- N-[5-[4-fluoro-3-(trifluoromethyl)benzyl]-1,3-thiazol-2-yl]-3-(2-hydroxyethoxy)-4-methoxybenzamide; Homo sapiens, Mus musculus [Uto 2009a]
- N-[5-methyl-1-[3-(trifluoromethyl)benzyl]-1H-pyrazol-3-yl]-1,2,3,4-tetrahydroisoquinoline-6-carboxamide; Homo sapiens, Rattus norvegicus [Liu 2009]
- N-benzyl-2-(3-(4-fluorobenzyl)-2-oxoimidazolidin-1-yl)-4-methylthiazole-5-carboxamide; Mus musculus [Sun 2015]
- N-benzyl-2-(5-hydroxy-1-oxoisoquinolin-2(1H)-yl)-4-methyl-1,3-thiazole-5-carboxamide; Homo sapiens, Rattus norvegicus [Liu 2009]
- N-benzyl-2-[3-(4-fluorobenzyl)-2-oxopyrrolidin-1-yl]-4-methyl-1,3-thiazole-5-carboxamide; Homo sapiens, Rattus norvegicus [Liu 2009]
- N-benzyl-2-[3-(4-fluorophenoxy)-2-oxopiperidin-1-yl]-4-methyl-1,3-thiazole-5-carboxamide; Homo sapiens, Rattus norvegicus [Liu 2009]
- N-benzyl-3-([2-[4-(2-chlorophenoxy)piperidin-1-yl]-2-oxoethyl]amino)pyrazine-2-carboxamide; Homo sapiens [Zhao 2007]
- N-benzyl-3-([2-[4-(2-chlorophenoxy)piperidin-1-yl]-2-oxoethyl]amino)pyridine-2-carboxamide; Homo sapiens [Zhao 2007]
- N-benzyl-4-(morpholin-4-ylmethyl)-2-[(3-phenylpropanoyl)amino]-1,3-thiazole-5-carboxamide; Homo sapiens, Rattus norvegicus [Liu 2009]
- N-benzyl-4-methyl-2-(1-[2-[methyl(phenyl)amino]ethyl]-1H-pyrazol-3-yl)-1,3-thiazole-5-carboxamide; Homo sapiens, Rattus norvegicus [Liu 2009]
- N-benzyl-4-methyl-2-[6-(2-phenylethyl)pyrazin-2-yl]-1,3-thiazole-5-carboxamide; Homo sapiens, Rattus norvegicus [Liu 2009]
- N-benzyl-6-[(2-oxo-2-[4-[2-(trifluoromethyl)phenoxy]piperidin-1-yl]ethyl)amino]pyridine-2-carboxamide; Homo sapiens [Zhao 2007]
- N-ethyl-3-[(2-oxo-2-[4-[2-(trifluoromethyl)phenoxy]piperidin-1-yl]ethyl)amino]pyridine-2-carboxamide; Homo sapiens [Zhao 2007]
- N-methoxy-3-[2-(4-methoxyphenyl)-3-oxo-6-[[3-(trifluoromethyl)benzyl]amino]pyrido[2,3-b]pyrazin-4(3H)-yl]propanamide; Homo sapiens, Rattus norvegicus [Koltun 2009a]
- N-methyl-2-(4-[[2-(trifluoromethyl)phenyl]carbonyl]piperazin-1-yl)-1,3-thiazole-5-carboxamide; Rattus norvegicus [Li 2009a]
- N-methyl-2-[(2-oxo-2-[4-[2-(trifluoromethyl)phenoxy]piperidin-1-yl]ethyl)amino]pyridine-3-carboxamide; Homo sapiens [Zhao 2007]
- N-methyl-2-[4-[2-(trifluoromethyl)phenoxy]phenyl]-1H-benzimidazole-5-carboxamide; Rattus norvegicus [Matter 2013]
- N-methyl-3-[(2-oxo-2-[4-[2-(trifluoromethyl)phenoxy]piperidin-1-yl]ethyl)amino]pyridine-2-carboxamide; Homo sapiens [Zhao 2007]
- N-methyl-3-[[2-oxo-2-(4-[[2-(trifluoromethyl)phenyl]amino]piperidin-1-yl)ethyl]amino]pyrazine-2-carboxamide; Homo sapiens [Zhao 2007]
- N-methyl-3-[[2-oxo-2-(4-phenoxypiperidin-1-yl)ethyl]amino]pyrazine-2-carboxamide; Homo sapiens [Zhao 2007]
- N-methyl-3-[[2-oxo-2-(4-phenylpiperidin-1-yl)ethyl]amino]pyrazine-2-carboxamide; Homo sapiens [Zhao 2007]
- N-methyl-6-[4-[2-(trifluoromethyl)phenoxy]piperidin-1-yl]-1H-imidazo[4,5-c]pyridin-4-amine; Homo sapiens, Rattus norvegicus [Liu 2009]
- N-tert-butyl-3-([2-[4-(2-chlorophenoxy)piperidin-1-yl]-2-oxoethyl]amino)pyrazine-2-carboxamide; Homo sapiens [Zhao 2007]
- N-{5-[3-(trifluoromethyl)benzyl]-1,3-thiazol-2-yl}naphthalene-2-carboxamide; Homo sapiens [Uto 2009a]
- NADH; Mycolicibacterium phlei [Fulco 1964]
- o-phenanthroline (80% inhibition at 2 mM); Mycolicibacterium phlei [Fulco 1964]
- o-phenanthroline (partially inhibitory); Psychrobacter urativorans [Foot 1983]
- oleoyl-CoA (depression); Bos taurus [McDonald 1973]
- oleoyl-CoA (not competitively); Gallus gallus [Prasad 1979]
- p-chloromercuribenzoate; Rattus norvegicus [Prasad 1979]
- p-chloromercuribenzoate (a sulfonate, reversed by beta-mercaptoethanol); Gallus gallus [Joshi 1981]
- p-chloromercuribenzoate (prevention by stearoyl-CoA; reversed by beta-mercaptoethanol); Gallus gallus [Prasad 1979]
- p-chloromercuribenzoate (strong, complete inhibition at 0.02 mM); Mycolicibacterium phlei [Fulco 1964]
- p-hydroxymercuribenzoate; Gallus gallus, Rattus norvegicus [Prasad 1979, Reh 2008]
- p-hydroxymercuribenzoate (potent inhibitor of the SCD benzamidoxime reductase activity of porcine adipose tissue microsomes); Sus scrofa [Reh 2008]
- palmitoyl-CoA (competitive, up to 40% decrease in reaction rate); Gallus gallus [Awad 2004b]
- palmitoyl-CoA (depression); Bos taurus [McDonald 1973]
- phenazine methosulfate (100% inhibition at 0.4 mM); Fusarium oxysporum [Wilson 1978]
- phenazine methosulfate (nearly complete inhibition at 0.3 mM); Mycolicibacterium phlei [Fulco 1964]
- Phenyllactate (partial inhibition, maximal at 0.08 mM); Rattus norvegicus [Scott 1979]
- phenylpyruvate (partial inhibition); Rattus norvegicus [Scott 1979]
- potassium cyanide; Rattus norvegicus [Reh 2008]
- potassium cyanide (supplementation of potassium cyanide leads to a 65% inhibition of the microsomal benzamidoxime reductase activity of SCD in porcine adipose tissue); Sus scrofa [Reh 2008]
- potassium hexacyanoferrate; Rattus norvegicus, Sus scrofa [Reh 2008]
- Rapamycin; Homo sapiens [Lausada 2009]
- riboflavin (25-30% inhibition at 0.04 mM); Mycolicibacterium phlei [Fulco 1964]
- SAR707; Rattus norvegicus [Matter 2013]
- stearoyl-CoA (competitive, up to 50% decrease in reaction rate); Gallus gallus [Awad 2004b]
- stearoyl-CoA (inhibits SCD activity in concentrations greater than 0.05 mM); Rattus norvegicus, Sus scrofa [Reh 2008]
- stearoyl-CoA (substrate inhibition above 0.05 mM); Bos taurus [McDonald 1973]
- Sterculic acid; Rattus norvegicus, Homo sapiens [Soulard 2008, Koltun 2009a]
- Sterculic acid (inhibits the enzyme activity in a dose dependent manner with a calculated EC50 of 247 nM); Homo sapiens [Dillon 2008]
- Sterculic acid (potent inhibitor); Psychrobacter urativorans [Russell 1978]
- sterculic oil (in vivo enzyme inhibition by feeding sterculic oil); Mesocricetus auratus [Major 2008]
- Tetranitromethane; Gallus gallus [Joshi 1981]
- Thenoyltrifluoroacetone (59% inhibition at 6 mM; i.e. 4,4,4-trifluoro-1-(2-thienyl)-1,3-butanedione); Fusarium oxysporum [Wilson 1978]
- Thenoyltrifluoroacetone (i.e. 4,4,4-trifluoro-1-(2-thienyl)-1,3-butanedione); Neurospora crassa [Baker 1971]
- trans-10,cis-12 conjugated linoleic acid (95% inhibition at 0.1 mM); Homo sapiens [Issandou 2009]
- trans-10,cis-12 conjugated linoleic acid (inhibits stearate desaturation only, not that of palmitate); Homo sapiens [Yee 2008]
- Trifluoperazine; Helianthus annuus [Griffiths 1998]

IC50:
- 0.00000004 mM for 4-(ethylamino)-3-(2-hydroxyethoxy)-N-[5-[3-(trifluoromethyl)benzyl]-1,3-thiazol-2-yl]benzamide (in 100 mM sodium phosphate, pH 7.4, at 37°C); Homo sapiens [Uto 2009b]
- 0.00000004 mM for 4-ethylamino-3-(2-hydroxyethoxy)-N-[5-(3-trifluoromethylbenzyl)thiazol-2-yl]benzamide (in 250 mM sucrose, 150 mM KCl, 40 mM NaF, 5 mM MgCl2, 100 mM sodium phosphate, pH 7.4, at 37°C); Homo sapiens [Uto 2009b]
- 0.00000005 mM for N-[2-[7-[[4-chloro-3-(trifluoromethyl)benzyl]amino]-3-(4-methoxyphenyl)-2-oxoquinoxalin-1(2H)-yl]ethyl]acetamide; Homo sapiens [Koltun 2009c]
- 0.0000001 mM for N-(2-[7-[(3,4-dichlorobenzyl)amino]-3-(4-methoxyphenyl)-2-oxopyrido[3,4-b]pyrazin-1(2H)-yl]ethyl)acetamide; Homo sapiens [Liu 2009]
- 0.0000001 mM for N-[5-(3,5-difluorobenzyl)-1,3-thiazol-2-yl]-3-(2-hydroxyethoxy)-4-methoxybenzamide (in 100 mM sodium phosphate, pH 7.4, at 37°C); Mus musculus [Uto 2009a]
- 0.0000002 mM for N-[5-[4-fluoro-3-(trifluoromethyl)benzyl]-1,3-thiazol-2-yl]-3-(2-hydroxyethoxy)-4-methoxybenzamide (in 100 mM sodium phosphate, pH 7.4, at 37°C); Mus musculus [Uto 2009a]
- 0.0000003 mM for N-[5-[3,5-bis(trifluoromethyl)benzyl]-1,3-thiazol-2-yl]-3-(2-hydroxyethoxy)-4-methoxybenzamide (in 100 mM sodium phosphate, pH 7.4, at 37°C); Homo sapiens [Uto 2009b]
- 0.0000004 mM for 4-(ethylamino)-3-(2-hydroxyethoxy)-N-[5-[3-(trifluoromethyl)benzyl]-1,3-thiazol-2-yl]benzamide (in 100 mM sodium phosphate, pH 7.4, at 37°C); Mus musculus [Uto 2009b]
- 0.0000004 mM for 4-ethylamino-3-(2-hydroxyethoxy)-N-[5-(3-trifluoromethylbenzyl)thiazol-2-yl]benzamide (in 250 mM sucrose, 150 mM KCl, 40 mM NaF, 5 mM MgCl2, 100 mM sodium phosphate, pH 7.4, at 37°C); Mus musculus [Uto 2009b]
- 0.0000005 mM for N-(2-[6-[(3,4-dichlorobenzyl)amino]-3-oxo-2,3-dihydro-4H-1,4-benzoxazin-4-yl]ethyl)-2-hydroxyacetamide; Homo sapiens [Koltun 2009c]
- 0.0000005 mM for N-(2-[7-[(4-fluoro-3-methylbenzyl)amino]-3-(4-methoxyphenyl)-2-oxoquinoxalin-1(2H)-yl]ethyl)acetamide; Rattus norvegicus [Koltun 2009a]
- 0.0000006 mM for 3-(2-hydroxyethoxy)-4-(2-methoxyethoxy)-N-[5-[3-(trifluoromethyl)benzyl]-1,3-thiazol-2-yl]benzamide (in 100 mM sodium phosphate, pH 7.4, at 37°C); Homo sapiens [Uto 2009b]
- 0.0000006 mM for N-[2-[7-[[4-chloro-3-(trifluoromethyl)benzyl]amino]-3-(4-methoxyphenyl)-2-oxoquinoxalin-1(2H)-yl]ethyl]acetamide; Rattus norvegicus [Koltun 2009a, Koltun 2009c]
- 0.0000006 mM for N-[5-[3,5-bis(trifluoromethyl)benzyl]-1,3-thiazol-2-yl]-3-(2-hydroxyethoxy)-4-methoxybenzamide (in 100 mM sodium phosphate, pH 7.4, at 37°C); Mus musculus [Uto 2009a, Uto 2009b]
- 0.0000007 mM for N-[5-(3,5-dichlorobenzyl)-1,3-thiazol-2-yl]-3-(2-hydroxyethoxy)-4-methoxybenzamide (in 100 mM sodium phosphate, pH 7.4, at 37°C); Mus musculus [Uto 2009a]
- 0.0000008 mM for N-[5-(3,4-dichlorobenzyl)-1,3-thiazol-2-yl]-3-(2-hydroxyethoxy)-4-methoxybenzamide (in 100 mM sodium phosphate, pH 7.4, at 37°C); Mus musculus [Uto 2009a]
- 0.000001 mM for 5-[4-(2-bromo-5-fluorophenoxy)piperidin-1-yl][1,3]thiazolo[4,5-b]pyrazin-2-amine (pH and temperature not specified in the publication); Rattus norvegicus [Ramtohul 2011]
- 0.000001 mM for 6-[4-(2-bromo-5-fluorophenoxy)piperidin-1-yl]-9H-purine (IC50 less than 0.000039 mM, pH and temperature not specified in the publication); Rattus norvegicus [Ramtohul 2011]
- 0.000001 mM for [3-(2-[4-[2-(trifluoromethyl)phenoxy]piperidin-1-yl]-1,3-thiazol-5-yl)-1,2,4-oxadiazol-5-yl]methanol (HepG2 whole cell assay, pH not specified in the publication, temperature not specified in the publication); Homo sapiens [Ramtohul 2010]
- 0.000001 mM for [3-(2-[4-[2-(trifluoromethyl)phenoxy]piperidin-1-yl]-1,3-thiazol-5-yl)-1,2,4-oxadiazol-5-yl]methanol (pH and temperature not specified in the publication); Homo sapiens, Rattus norvegicus [Ramtohul 2011, Yang 2014]
- 0.000001 mM for [3-(2-[4-[2-(trifluoromethyl)phenoxy]piperidin-1-yl]-1,3-thiazol-5-yl)-1,2,4-oxadiazol-5-yl]methanol (rat liver microsomal enzyme assay, pH not specified in the publication, temperature not specified in the publication); Rattus norvegicus [Ramtohul 2010]
- 0.000001 mM for N-[5-(3-chloro-4-fluorobenzyl)-1,3-thiazol-2-yl]-3-(2-hydroxyethoxy)-4-methoxybenzamide (in 100 mM sodium phosphate, pH 7.4, at 37°C); Mus musculus [Uto 2009a]
- 0.000001 mM for N-[5-(3-chlorobenzyl)-1,3-thiazol-2-yl]-3-(2-hydroxyethoxy)-4-methoxybenzamide (in 100 mM sodium phosphate, pH 7.4, at 37°C); Mus musculus [Uto 2009a]
- 0.0000014 mM for N-(2-[6-[(3,4-dichlorobenzyl)amino]-3-oxo-2,3-dihydro-4H-1,4-benzoxazin-4-yl]ethyl)-2-hydroxyacetamide; Rattus norvegicus [Koltun 2009c]
- 0.0000019 mM for 2-hydroxy-N-[2-[3-(1-methylethyl)-2-oxo-7-[[3-(trifluoromethyl)benzyl]amino]quinoxalin-1(2H)-yl]ethyl]acetamide; Rattus norvegicus [Koltun 2009c]
- 0.000002 mM for (2E)-3-(4-methoxyphenyl)-N-[5-[3-(trifluoromethyl)benzyl]-1,3-thiazol-2-yl]prop-2-enamide (in 100 mM sodium phosphate, pH 7.4, at 37°C); Mus musculus [Uto 2009a]
- 0.000002 mM for 3-(2-hydroxyethoxy)-4-methoxy-N-[5-(3-trifluoromethylbenzyl)thiazol-2-yl]benzamide (in 250 mM sucrose, 150 mM KCl, 40 mM NaF, 5 mM MgCl2, 100 mM sodium phosphate, pH 7.4, at 37°C); Mus musculus [Uto 2009a]
- 0.000002 mM for 3-(2-hydroxyethoxy)-4-methoxy-N-[5-[3-(trifluoromethyl)benzyl]-1,3-thiazol-2-yl]benzamide (in 100 mM sodium phosphate, pH 7.4, at 37°C); Mus musculus [Uto 2009a, Uto 2009b]
- 0.000002 mM for 4-ethoxy-3-(2-hydroxyethoxy)-N-[5-[3-(trifluoromethyl)benzyl]-1,3-thiazol-2-yl]benzamide (in 100 mM sodium phosphate, pH 7.4, at 37°C); Mus musculus, Homo sapiens [Uto 2009b]
- 0.000002 mM for 5-(hydroxymethyl)-2-[4-[2-(trifluoromethyl)phenoxy]piperidin-1-yl][1,3]thiazolo[4,5-d]pyrimidin-7(6H)-one (pH and temperature not specified in the publication); Rattus norvegicus [Ramtohul 2011]
- 0.000002 mM for N-(2-hydroxy-2-phenylethyl)-6-(4-[[2-(trifluoromethyl)phenyl]carbonyl]piperidin-1-yl)pyridazine-3-carboxamide; Mus musculus [Uto 2010]
- 0.000002 mM for N-[5-(3,4-difluorobenzyl)-1,3-thiazol-2-yl]-3-(2-hydroxyethoxy)-4-methoxybenzamide (in 100 mM sodium phosphate, pH 7.4, at 37°C); Mus musculus [Uto 2009a]
- 0.000002 mM for N-[5-(3-fluorobenzyl)-1,3-thiazol-2-yl]-3-(2-hydroxyethoxy)-4-methoxybenzamide (in 100 mM sodium phosphate, pH 7.4, at 37°C); Mus musculus [Uto 2009a]
- 0.0000023 mM for 3-(5-methyl-1,3,4-thiadiazol-2-yl)-6-[4-[2-(trifluoromethyl)phenoxy]piperidin-1-yl]pyridazine (pH and temperature not specified in the publication); Rattus norvegicus [Yang 2014]
- 0.0000023 mM for 3-(5-methyl-1,3,4-thiadiazol-2-yl)-6-[4-[2-(trifluoromethyl)phenoxy]piperidin-1-yl]pyridazine (rat liver microsomal enzyme assay, pH not specified in the publication, temperature not specified in the publication); Rattus norvegicus [Isabel 2011]
- 0.0000023 mM for [5-(6-[3-[2-(trifluoromethyl)phenoxy]azetidin-1-yl]pyridazin-3-yl)-1,3,4-oxadiazol-2-yl]methanol (rat liver microsomal enzyme assay, pH not specified in the publication, temperature not specified in the publication); Rattus norvegicus [Isabel 2011]
- 0.0000027 mM for 2-hydroxy-N-[2-[2-oxo-3-(trifluoromethyl)-7-[[3-(trifluoromethyl)benzyl]amino]quinoxalin-1(2H)-yl]ethyl]acetamide; Homo sapiens [Koltun 2009c]
- 0.0000028 mM for 3-[2-(4-methoxyphenyl)-3-oxo-6-[[3-(trifluoromethyl)benzyl]amino]pyrido[2,3-b]pyrazin-4(3H)-yl]propanamide; Homo sapiens [Koltun 2009a]
- 0.000003 mM for (2E)-3-(4-methoxyphenyl)-N-[5-[3-(trifluoromethyl)benzyl]-1,3-thiazol-2-yl]prop-2-enamide (in 100 mM sodium phosphate, pH 7.4, at 37°C); Homo sapiens [Uto 2009a]
- 0.000003 mM for 2-[4-[2-(trifluoromethyl)phenoxy]piperidin-1-yl]-1,3-thiazole-5-carboxamide (rat liver microsomal enzyme assay, pH not specified in the publication, temperature not specified in the publication); Rattus norvegicus [Ramtohul 2010]
- 0.000003 mM for 3-(2-hydroxyethoxy)-4-(2-methoxyethoxy)-N-[5-[3-(trifluoromethyl)benzyl]-1,3-thiazol-2-yl]benzamide (in 100 mM sodium phosphate, pH 7.4, at 37°C); Mus musculus [Uto 2009b]
- 0.000003 mM for 3-(2-hydroxyethoxy)-4-methoxy-N-[5-(3-trifluoromethylbenzyl)thiazol-2-yl]benzamide (in 250 mM sucrose, 150 mM KCl, 40 mM NaF, 5 mM MgCl2, 100 mM sodium phosphate, pH 7.4, at 37°C); Homo sapiens [Uto 2009a]
- 0.000003 mM for 3-(2-hydroxyethoxy)-4-methoxy-N-[5-[3-(trifluoromethoxy)benzyl]-1,3-thiazol-2-yl]benzamide (in 100 mM sodium phosphate, pH 7.4, at 37°C); Mus musculus [Uto 2009a]
- 0.000003 mM for 3-(2-hydroxyethoxy)-4-methoxy-N-[5-[3-(trifluoromethyl)benzyl]-1,3-thiazol-2-yl]benzamide (in 100 mM sodium phosphate, pH 7.4, at 37°C); Homo sapiens [Uto 2009b]
- 0.000003 mM for 4-(2-hydroxyethoxy)-3-methoxy-N-[5-[3-(trifluoromethyl)benzyl]-1,3-thiazol-2-yl]benzamide (in 100 mM sodium phosphate, pH 7.4, at 37°C); Mus musculus [Uto 2009a]
- 0.000003 mM for 5-[4-(2-bromo-5-fluorophenoxy)piperidin-1-yl]-1H-imidazo[4,5-b]pyrazine (pH and temperature not specified in the publication); Rattus norvegicus [Ramtohul 2011]
- 0.000003 mM for 5-[4-[2-(trifluoromethyl)phenoxy]piperidin-1-yl]-1,3,4-thiadiazole-2-carboxamide (rat liver microsomal enzyme assay, pH not specified in the publication, temperature not specified in the publication); Rattus norvegicus [Ramtohul 2010]
- 0.000003 mM for N-(2-hydroxy-2-thiophen-3-ylethyl)-6-[4-[(2-methylphenyl)carbonyl]piperidin-1-yl]pyridazine-3-carboxamide; Mus musculus [Uto 2010]
- 0.0000031 mM for N-(2-[7-[(4-fluoro-3-methylbenzyl)amino]-3-(4-methoxyphenyl)-2-oxoquinoxalin-1(2H)-yl]ethyl)acetamide; Homo sapiens [Koltun 2009a]
- 0.0000032 mM for N-[2-[3-(4-ethylphenyl)-2-oxo-7-[[3-(trifluoromethyl)benzyl]amino]quinoxalin-1(2H)-yl]ethyl]acetamide; Homo sapiens [Koltun 2009a]
- 0.0000033 mM for N-[2-[3-(4-methoxyphenyl)-2-oxo-7-[[3-(trifluoromethyl)benzyl]amino]quinoxalin-1(2H)-yl]ethyl]acetamide; Homo sapiens [Koltun 2009a]
- 0.0000034 mM for (5-[6-[3-(2-bromo-5-fluorophenoxy)azetidin-1-yl]pyridazin-3-yl]-1,3,4-oxadiazol-2-yl)methanol (rat liver microsomal enzyme assay, pH not specified in the publication, temperature not specified in the publication); Rattus norvegicus [Isabel 2011]
- 0.000004 mM for ([5-[4-(2-bromo-5-fluorophenoxy)piperidin-1-yl][1,3]thiazolo[5,4-d]pyrimidin-2-yl]amino)acetic acid (pH and temperature not specified in the publication); Rattus norvegicus [Ramtohul 2011]
- 0.000004 mM for 1-[5-(1,2,4-oxadiazol-3-yl)-1,3-thiazol-2-yl]-4-[2-(trifluoromethyl)phenoxy]piperidine (rat liver microsomal enzyme assay, pH not specified in the publication, temperature not specified in the publication); Rattus norvegicus [Ramtohul 2010]
- 0.000004 mM for 2-(4-[[2-(trifluoromethyl)phenyl]sulfanyl]piperidin-1-yl)-1,3-thiazole-5-carboxamide (rat liver microsomal enzyme assay, pH not specified in the publication, temperature not specified in the publication); Rattus norvegicus [Ramtohul 2010]
- 0.000004 mM for 3-[4-(2-chloro-5-fluorophenoxy)piperidin-1-yl]-6-(1H-imidazol-1-yl)pyridazine (below, pH 7.5); Mus musculus [Liu 2007]
- 0.000004 mM for 3-[4-(2-chloro-5-fluorophenoxy)piperidin-1-yl]-6-(5-methyl-4H-1,2,4-triazol-3-yl)pyridazine (pH 7.5); Mus musculus [Liu 2007]
- 0.000004 mM for 3-[4-(2-chlorophenoxy)piperidin-1-yl]-6-pyridin-3-ylpyridazine (below, pH 7.5); Mus musculus [Liu 2007]
- 0.000004 mM for 4-(2-bromophenoxy)-N-[3-(methylcarbamoyl)phenyl]piperidine-1-carboxamide (below); Mus musculus [Xin 2008]
- 0.000004 mM for 4-(2-chloro-5-fluorophenoxy)-N-[3-(methylcarbamoyl)phenyl]piperidine-1-carboxamide (below); Mus musculus [Xin 2008]
- 0.000004 mM for 4-(2-chlorophenoxy)-N-[3-(methylcarbamoyl)phenyl]piperidine-1-carboxamide (below); Mus musculus [Xin 2008]
- 0.000004 mM for 4-(diethylamino)-3-(2-hydroxyethoxy)-N-[5-[3-(trifluoromethyl)benzyl]-1,3-thiazol-2-yl]benzamide (in 100 mM sodium phosphate, pH 7.4, at 37°C); Mus musculus, Homo sapiens [Uto 2009b]
- 0.0000045 mM for 3-[4-(2-chloro-5-fluorophenoxy)piperidin-1-yl]-6-(5-methyl-1,3,4-oxadiazol-2-yl)pyridazine (pH 7.5); Mus musculus [Liu 2007]
- 0.0000049 mM for (5-[6-[3-(2-bromophenoxy)azetidin-1-yl]pyridazin-3-yl]-1,3,4-oxadiazol-2-yl)methanol (rat liver microsomal enzyme assay, pH not specified in the publication, temperature not specified in the publication); Rattus norvegicus [Isabel 2011]
- 0.000005 mM for 6-methoxy-N-[5-[3-(trifluoromethyl)benzyl]-1,3-thiazol-2-yl]naphthalene-2-carboxamide (in 100 mM sodium phosphate, pH 7.4, at 37°C); Mus musculus [Uto 2009a]
- 0.000005 mM for N-(2-hydroxy-2-phenylethyl)-6-(4-[[2-(trifluoromethoxy)phenyl]carbonyl]piperidin-1-yl)pyridazine-3-carboxamide; Mus musculus [Uto 2010]
- 0.000005 mM for N-[2-(3-fluorophenyl)-2-hydroxyethyl]-6-[4-[(2-methylphenyl)carbonyl]piperidin-1-yl]pyridazine-3-carboxamide; Mus musculus [Uto 2010]
- 0.000005 mM for N-[2-(4-fluorophenyl)-2-hydroxyethyl]-6-[4-[(2-methylphenyl)carbonyl]piperidin-1-yl]pyridazine-3-carboxamide; Homo sapiens [Uto 2010]
- 0.0000053 mM for 3-[4-(2-benzylphenoxy)piperidin-1-yl]-6-(3-methyl-1,2,4-oxadiazol-5-yl)pyridazine (pH 7.5); Mus musculus [Liu 2007]
- 0.0000056 mM for (5-[6-[3-(2-bromo-5-fluorophenoxy)azetidin-1-yl]pyridazin-3-yl]-1,3,4-oxadiazol-2-yl)methanol (HepG2 whole cell assay, pH not specified in the publication, temperature not specified in the publication); Homo sapiens [Isabel 2011]
- 0.000006 mM for 3-(2-hydroxyethoxy)-4-morpholin-4-yl-N-[5-[3-(trifluoromethyl)benzyl]-1,3-thiazol-2-yl]benzamide (in 100 mM sodium phosphate, pH 7.4, at 37°C); Mus musculus [Uto 2009b]
- 0.000006 mM for 4-(2-chloro-4-fluorophenoxy)-N-[3-(methylcarbamoyl)phenyl]piperidine-1-carboxamide; Mus musculus [Xin 2008]
- 0.000006 mM for N-(2-phenylethyl)-6-(4-[[2-(trifluoromethyl)phenyl]carbonyl]piperazin-1-yl)pyridazine-3-carboxamide; Mus musculus [Uto 2010]
- 0.000006 mM for N-(2-phenylethyl)-6-(4-[[2-(trifluoromethyl)phenyl]carbonyl]piperazin-1-yl)pyridazine-3-carboxamide (pH not specified in the publication, temperature not specified in the publication); Rattus norvegicus [Su 2010]
- 0.000006 mM for N-[2-(3-fluorophenyl)-2-hydroxyethyl]-6-[4-[(2-methylphenyl)carbonyl]piperidin-1-yl]pyridazine-3-carboxamide; Homo sapiens [Uto 2010]
- 0.0000061 mM for 2-hydroxy-N-[2-[3-methyl-2-oxo-7-[[3-(trifluoromethyl)benzyl]amino]quinoxalin-1(2H)-yl]ethyl]acetamide; Homo sapiens [Koltun 2009c]
- 0.0000065 mM for N-[2-[3-(4-methoxyphenyl)-2-oxo-7-([[4-(trifluoromethyl)pyridin-2-yl]methyl]amino)quinoxalin-1(2H)-yl]ethyl]acetamide; Homo sapiens [Koltun 2009a]
- 0.000007 mM for ([5-[4-(2-bromo-5-fluorophenoxy)piperidin-1-yl][1,3]thiazolo[5,4-d]pyrimidin-2-yl]oxy)acetic acid (pH and temperature not specified in the publication); Rattus norvegicus [Ramtohul 2011]
- 0.000007 mM for 2-[4-[2-(trifluoromethyl)phenoxy]piperidin-1-yl][1,3]thiazolo[4,5-d]pyrimidin-7(6H)-one (pH and temperature not specified in the publication); Rattus norvegicus [Ramtohul 2011]
- 0.000007 mM for 3-(1-(4-fluorobenzyl)-5-oxo-1H-1,2,4-triazol-4(5H)-yl)-N-(pyridin-3-ylmethyl)-1H-pyrazole-5-carboxamide (pH and temperature not specified in the publication); Mus musculus [Sun 2015]
- 0.000007 mM for 4-(dimethylamino)-3-(2-hydroxyethoxy)-N-[5-[3-(trifluoromethyl)benzyl]-1,3-thiazol-2-yl]benzamide (in 100 mM sodium phosphate, pH 7.4, at 37°C); Mus musculus [Uto 2009b]
- 0.000007 mM for 4-methyl-2-(5-oxo-1-((5-(trifluoromethyl)furan-2-yl)methyl)-1H-1,2,4-triazol-4(5H)-yl)-N-(pyridin-3-ylmethyl)thiazole-5-carboxamide (pH and temperature not specified in the publication); Mus musculus [Sun 2015]
- 0.000007 mM for 5-[4-[2-(trifluoromethyl)phenoxy]piperidin-1-yl]-1,3,4-thiadiazole-2-carboxamide (HepG2 whole cell assay, pH not specified in the publication, temperature not specified in the publication); Homo sapiens [Ramtohul 2010]
- 0.000007 mM for 6-fluoro-1-[1-[6-(4-methyl-1,3-thiazol-2-yl)pyridazin-3-yl]piperidin-4-yl]-2,3-dihydro-1H-indole (pH and temperature not specified in the publication); Rattus norvegicus [Yang 2014]
- 0.000007 mM for N-(2-hydroxy-2-phenylethyl)-6-(4-[[2-(trifluoromethyl)phenyl]carbonyl]piperidin-1-yl)pyridazine-3-carboxamide; Homo sapiens [Uto 2010]
- 0.000007 mM for N-(2-hydroxy-2-phenylethyl)-6-[4-[(2-methylphenyl)carbonyl]piperidin-1-yl]pyridazine-3-carboxamide; Mus musculus [Uto 2010]
- 0.000007 mM for N-(2-hydroxy-2-thiophen-2-ylethyl)-6-[4-[(2-methylphenyl)carbonyl]piperidin-1-yl]pyridazine-3-carboxamide; Mus musculus [Uto 2010]
- 0.000007 mM for N-(2-hydroxy-2-thiophen-3-ylethyl)-6-[4-[(2-methylphenyl)carbonyl]piperidin-1-yl]pyridazine-3-carboxamide; Homo sapiens [Uto 2010]
- 0.000007 mM for N-[2-(4-fluorophenyl)-2-hydroxyethyl]-6-[4-[(2-methylphenyl)carbonyl]piperidin-1-yl]pyridazine-3-carboxamide; Mus musculus [Uto 2010]
- 0.0000072 mM for 3-[3-(2-iodophenoxy)azetidin-1-yl]-6-(5-methyl-1,3,4-oxadiazol-2-yl)pyridazine (rat liver microsomal enzyme assay, pH not specified in the publication, temperature not specified in the publication); Rattus norvegicus [Isabel 2011]
- 0.0000074 mM for 3-(3-benzyl-1,2,4-oxadiazol-5-yl)-6-[4-(2-fluorophenoxy)piperidin-1-yl]pyridazine (pH 7.5); Mus musculus [Liu 2007]
- 0.0000078 mM for 4-(2-chlorophenoxy)-N-[3-(methylcarbamoyl)phenyl]piperidine-1-carboxamide; Rattus norvegicus [Liu 2009]
- 0.0000078 mM for N-(2-[6-[(4-chlorobenzyl)amino]-2-(4-methoxyphenyl)-3-oxopyrido[2,3-b]pyrazin-4(3H)-yl]ethyl)acetamide; Rattus norvegicus [Koltun 2009a]
- 0.000008 mM for 1-(1-[6-[4-(ethoxymethyl)-1H-pyrazol-1-yl]pyridazin-3-yl]piperidin-4-yl)-6-fluoro-2,3-dihydro-1H-indole (pH and temperature not specified in the publication); Rattus norvegicus [Yang 2014]

Enzyme: EC 1.14.19.1: stearoyl-CoA 9-desaturase.

References:
[Fulco 1964] Fulco, A.J.; Bloch, K. Cofactor requirements for the formation of DELTA9-unsaturated fatty acids in Mycobacterium phlei (1964), J. Biol. Chem., 239, 993-997.
[Joshi 1981] Joshi, V.C.; Prasad, M.R.; Sreekrishna, K. Terminal enzyme of stearoyl-CoA desaturation from chicken liver (1981), Methods Enzymol., 71, 252-258.
[Foot 1983] Foot, M.; Jeffcoat, R.; Russell, N. Some properties, including the substrate in vivo, of the DELTA9-desaturase in Micrococcus cryophilus (1983), Biochem. J., 209, 345-353.
[Wilson 1978] Wilson, A.C.; Miller, R.W. Growth temperature-dependent stearoyl coenzyme A desaturase activity of Fusarium oxysporum microsomes (1978), Can. J. Biochem., 56, 1109-1114.
[Baker 1971] Baker, N.; Lynen, F. Factors involved in fatty acyl CoA desaturation by fungal microsomes. The relative roles of acyl CoA and phospholipids as substrates (1971), Eur. J. Biochem., 19, 200-210.
[Scott 1979] Scott, W.; Foote, J.L. The inhibition of stearoyl-coenzyme A desaturase by phenyllactate and phenylpyruvate (1979), Biochim. Biophys. Acta, 573, 197-200.
[Russell 1978] Russell, N.J. The positional specificity of a desaturase in the psychrophilic bacterium Micrococcus cryophilus (ATCC 15174) (1978), Biochim. Biophys. Acta, 531, 179-186.
[Prasad 1979] Prasad, M.R.; Joshi, V.C. Purification and properties of hen liver microsomal terminal enzyme involved in stearoyl coenzyme A desaturation and its quantitation in neonatal chicks (1979), J. Biol. Chem., 254, 6362-6369.
[McDonald 1973] McDonald, T.M.; Kinsella, J.E. Stearyl-CoA desaturase of bovine mammary microsomes (1973), Arch. Biochem. Biophys., 156, 223-231.
[Griffiths 1998] Griffiths, G.; Griffiths, W.T.; Stobart, A.K. DELTA-9 desaturase activity in developing cotyledons of sunflower (Helianthus annuus. L) (1998), Phytochemistry, 48, 261-267.
[Awad 2004b] Awad, A.C.; Shin, H.S.; Romsos, D.R.; Gray, J.I. Desaturation of myristoyl-CoA to myristoleoyl-CoA by hen liver microsomal DELTA9-desaturase (2004), J. Agric. Food Chem., 52, 4234-4239.
[Zhao 2007] Zhao, H.; Serby, M.D.; Smith, H.T.; Cao, N.; Suhar, T.S.; Surowy, T.K.; Camp, H.S.; Collins, C.A.; Sham, H.L.; Liu, G. Discovery of 1-(4-phenoxypiperidin-1-yl)-2-arylaminoethanone stearoyl-CoA desaturase 1 inhibitors (2007), Bioorg. Med. Chem. Lett., 17, 3388-3391.
[Xin 2008] Xin, Z.; Zhao, H.; Serby, M.D.; Liu, B.; Liu, M.; Szczepankiewicz, B.G.; Nelson, L.T.; Smith, H.T.; Suhar, T.S.; Janis, R.S.; Cao, N.; Camp, H.S.; Collins, C.A.; Sham, H.L.; Surowy, T.K.; Liu, G. Discovery of piperidine-aryl urea-based stearoyl-CoA desaturase 1 inhibitors (2008), Bioorg. Med. Chem. Lett., 18, 4298-4302.
[Major 2008] Major, C.A.; Ryan, K.; Bennett, A.J.; Lock, A.L.; Bauman, D.E.; Salter, A.M. Inhibition of stearoyl CoA desaturase activity induces hypercholesterolemia in the cholesterol-fed hamster (2008), J. Lipid Res., 49, 1456-1465.
[Yee 2008] Yee, J.K.; Mao, C.S.; Hummel, H.S.; Lim, S.; Sugano, S.; Rehan, V.K.; Xiao, G.; Lee, W.N. Compartmentalization of stearoyl-CoA desaturase enzyme-1 activity in HepG2 cells (2008), J. Lipid Res., 49, 2124-2134.
[Liu 2007] Liu, G.; Lynch, J.K.; Freeman, J.; Liu, B.; Xin, Z.; Zhao, H.; Serby, M.D.; Kym, P.R.; Suhar, T.S.; Smith, H.T.; Cao, N.; Yang, R.; Janis, R.S.; Krauser, J.A.; Cepa, S.P.; Beno, D.W.; Sham, H.L.; Collins, C.A.; Surowy, T.K.; Camp, H.S. Discovery of potent, selective, orally bioavailable stearoyl-CoA desaturase 1 inhibitors (2007), J. Med. Chem., 50, 3086-3100.
[Soulard 2008] Soulard, P.; McLaughlin, M.; Stevens, J.; Connolly, B.; Coli, R.; Wang, L.; Moore, J.; Kuo, M.S.; LaMarr, W.A.; Ozbal, C.C.; Bhat, B.G. Development of a high-throughput screening assay for stearoyl-CoA desaturase using rat liver microsomes, deuterium labeled stearoyl-CoA and mass spectrometry (2008), Anal. Chim. Acta, 627, 105-111.
[Dillon 2008] Dillon, R.; Greig, M.J.; Bhat, B.G. Development of a novel LC/MS method to quantitate cellular stearoyl-CoA desaturase activity (2008), Anal. Chim. Acta, 627, 99-104.
[Koltun 2009a] Koltun, D.O.; Parkhill, E.Q.; Vasilevich, N.I.; Glushkov, A.I.; Zilbershtein, T.M.; Ivanov, A.V.; Cole, A.G.; Henderson, I.; Zautke, N.A.; Brunn, S.A.; Mollova, N.; Leung, K.; Chisholm, J.W.; Zablocki, J. Novel, potent, selective, and metabolically stable stearoyl-CoA desaturase (SCD) inhibitors (2009), Bioorg. Med. Chem. Lett., 19, 2048-2052.
[Koltun 2009b] Koltun, D.O.; Vasilevich, N.I.; Parkhill, E.Q.; Glushkov, A.I.; Zilbershtein, T.M.; Mayboroda, E.I.; Boze, M.A.; Cole, A.G.; Henderson, I.; Zautke, N.A.; Brunn, S.A.; Chu, N.; Hao, J.; Mollova, N.; Leung, K.; Chisholm, J.W.; Zablocki, J. Orally bioavailable, liver-selective stearoyl-CoA desaturase (SCD) inhibitors (2009), Bioorg. Med. Chem. Lett., 19, 3050-3053.
[Koltun 2009c] Koltun, D.O.; Zilbershtein, T.M.; Migulin, V.A.; Vasilevich, N.I.; Parkhill, E.Q.; Glushkov, A.I.; McGregor, M.J.; Brunn, S.A.; Chu, N.; Hao, J.; Mollova, N.; Leung, K.; Chisholm, J.W.; Zablocki, J. Potent, orally bioavailable, liver-selective stearoyl-CoA desaturase (SCD) inhibitors (2009), Bioorg. Med. Chem. Lett., 19, 4070-4074.
[Uto 2009a] Uto, Y.; Ogata, T.; Harada, J.; Kiyotsuka, Y.; Ueno, Y.; Miyazawa, Y.; Kurata, H.; Deguchi, T.; Watanabe, N.; Takagi, T.; Wakimoto, S.; Okuyama, R.; Abe, M.; Kurikawa, N.; Kawamura, S.; Yamato, M.; Osumi, J. Novel and potent inhibitors of stearoyl-CoA desaturase-1. Part I: Discovery of 3-(2-hydroxyethoxy)-4-methoxy-N-[5-(3-trifluoromethylbenzyl)thiazol-2-yl]benzamide (2009), Bioorg. Med. Chem. Lett., 19, 4151-4158.
[Uto 2009b] Uto, Y.; Ogata, T.; Kiyotsuka, Y.; Miyazawa, Y.; Ueno, Y.; Kurata, H.; Deguchi, T.; Yamada, M.; Watanabe, N.; Takagi, T.; Wakimoto, S.; Okuyama, R.; Konishi, M.; Kurikawa, N.; Kono, K.; Osumi, J. Novel and potent inhibitors of stearoyl-CoA desaturase-1. Part II: Identification of 4-ethylamino-3-(2-hydroxyethoxy)-N-[5-(3-trifluoromethylbenzyl)thiazol-2-yl]benzamide and its biological evaluation (2009), Bioorg. Med. Chem. Lett., 19, 4159-4166.
[Li 2009a] Li, C.S.; Belair, L.; Guay, J.; Murgasva, R.; Sturkenboom, W.; Ramtohul, Y.K.; Zhang, L.; Huang, Z. Thiazole analog as stearoyl-CoA desaturase 1 inhibitor (2009), Bioorg. Med. Chem. Lett., 19, 5214-5217.
[Uto 2010] Uto, Y.; Ogata, T.; Kiyotsuka, Y.; Ueno, Y.; Miyazawa, Y.; Kurata, H.; Deguchi, T.; Watanabe, N.; Konishi, M.; Okuyama, R.; Kurikawa, N.; Takagi, T.; Wakimoto, S.; Ohsumi, J. Novel benzoylpiperidine-based stearoyl-CoA desaturase-1 inhibitors: Identification of 6-[4-(2-methylbenzoyl)piperidin-1-yl]pyridazine-3-carboxylic acid (2-hydroxy-2-pyridin-3-ylethyl)amide and its plasma triglyceride-lowering effects in Zucker fatty rats (2010), Bioorg. Med. Chem. Lett., 20, 341-345.
[Issandou 2009] Issandou, M.; Bouillot, A.; Brusq, J.M.; Forest, M.C.; Grillot, D.; Guillard, R.; Martin, S.; Michiels, C.; Sulpice, T.; Daugan, A. Pharmacological inhibition of stearoyl-CoA desaturase 1 improves insulin sensitivity in insulin-resistant rat models (2009), Eur. J. Pharmacol., 618, 28-36.
[Liu 2009] Liu, G. Stearoyl-CoA desaturase inhibitors: update on patented compounds (2009), Expert Opin. Ther. Pat., 19, 1169-1191.
[Lausada 2009] Lausada, N.; de Gomez Dumm, I.N.; Raimondi, J.C.; de Alaniz, M.J. Effect of cyclosporine and sirolimus on fatty acid desaturase activities in cultured HEPG2 cells (2009), Transplant. Proc., 41, 1865-1870.
[Reh 2008] Reh, R.; Ozols, J.; Clement, B. Involvement of stearoyl-CoA desaturase in the reduction of amidoxime prodrugs (2008), Xenobiotica, 38, 1177-1190.
[Ramtohul 2010] Ramtohul, Y.K.; Black, C.; Chan, C.C.; Crane, S.; Guay, J.; Guiral, S.; Huang, Z.; Oballa, R.; Xu, L.J.; Zhang, L.; Li, C.S. SAR and optimization of thiazole analogs as potent stearoyl-CoA desaturase inhibitors (2010), Bioorg. Med. Chem. Lett., 20, 1593-1597.
[Isabel 2011] Isabel, E.; Powell, D.A.; Black, W.C.; Chan, C.C.; Crane, S.; Gordon, R.; Guay, J.; Guiral, S.; Huang, Z.; Robichaud, J.; Skorey, K.; Tawa, P.; Xu, L.; Zhang, L.; Oballa, R. Biological activity and preclinical efficacy of azetidinyl pyridazines as potent systemically-distributed stearoyl-CoA desaturase inhibitors (2011), Bioorg. Med. Chem. Lett., 21, 479-483.
[Su 2010] Su, C.; Gullberg, H.; Simko, H.; Luthman, M.; Edlund, P.O.; Lundbaeck, T. A novel assay of cellular stearoyl-CoA desaturase activity of primary rat hepatocytes by HPLC (2010), J. Chromatogr. B, 878, 2427-2432.
[Ramtohul 2011] Ramtohul, Y.K.; Powell, D.; Leclerc, J.P.; Leger, S.; Oballa, R.; Black, C.; Isabel, E.; Li, C.S.; Crane, S.; Robichaud, J.; Guay, J.; Guiral, S.; Zhang, L.; Huang, Z. Bicyclic heteroaryl inhibitors of stearoyl-CoA desaturase: from systemic to liver-targeting inhibitors (2011), Bioorg. Med. Chem. Lett., 21, 5692-5696.
[Matter 2013] Matter, H.; Zoller, G.; Herling, A.W.; Sanchez-Arias, J.A.; Philippo, C.; Namane, C.; Kohlmann, M.; Pfenninger, A.; Voss, M.D. Benzimidazole-carboxamides as potent and bioavailable stearoyl-CoA desaturase (SCD1) inhibitors from ligand-based virtual screening and chemical optimization (2013), Bioorg. Med. Chem. Lett., 23, 1817-1822.
[Yang 2013] Yang, S.M.; Tang, Y.; Zhang, R.; Lu, H.; Kuo, G.H.; Gaul, M.D.; Li, Y.; Ho, G.; Conway, J.G.; Liang, Y.; Lenhard, J.M.; Demarest, K.T.; Murray, W.V. 4-Bicyclic heteroaryl-piperidine derivatives as potent, orally bioavailable stearoyl-CoA desaturase-1 (SCD1) inhibitors. Part 1: urea-based analogs (2013), Bioorg. Med. Chem. Lett., 23, 6773-6776.
[Yang 2014] Yang, S.M.; Tang, Y.; Rano, T.; Lu, H.; Kuo, G.H.; Gaul, M.D.; Li, Y.; Ho, G.; Lang, W.; Conway, J.G.; Liang, Y.; Lenhard, J.M.; Demarest, K.T.; Murray, W.V. 4-Bicyclic heteroaryl-piperidine derivatives as potent, orally bioavailable stearoyl-CoA desaturase-1 (SCD1) inhibitors: Part 2. Pyridazine-based analogs (2014), Bioorg. Med. Chem. Lett., 24, 1437-1441.
[Sun 2015] Sun, S.; Zhang, Z.; Pokrovskaia, N.; Chowdhury, S.; Jia, Q.; Chang, E.; Khakh, K.; Kwan, R.; McLaren, D.G.; Radomski, C.C.; Ratkay, L.G.; Fu, J.; Dales, N.A.; Winther, M.D. Discovery of triazolone derivatives as novel, potent stearoyl-CoA desaturase-1 (SCD1) inhibitors (2015), Bioorg. Med. Chem., 23, 455-465 .